Transport systems of one family in the Transporter Classification Database (Auxiliary transport proteins).

Oncocin of 19 aas (vdkppylprp rpprriynr) is a proline rich peptide with anti-microbial activity and synergy with MDR transporters. A derivative of oncocin, called OM19r, has the same N-terminal sequence and 19 aas, but a different C-terminal sequence. See family description for details. Triphenylphosphonium analogs of short peptides related to Bactenecin 7 and Oncocin 112 are antimicrobial agents (Tereshchenkov et al. 2024).
  Example: Oncocin of Oncopeltus fasciatus (milkweed bug)
  Protein: 4Z8C_1z - Oncopeltus fasciatus

Name of this entry: The Proline-rich Anti-Microbial Peptide (PrAMP) Family (TC 8.A.219).